Tetrahydrofolate interconversion in Bifidobacterium longum (strain DJO10A)

Class: One-carbon metabolism

Member: Bifunctional protein FolD, gene folD (BLD_0746), UniProt B3DSS3, EC 1.5.1.5, 3.5.4.9
  (6R)-5,10-methylene-5,6,7,8-tetrahydrofolate + NADP(+) = (6R)-5,10-methenyltetrahydrofolate + NADPH [RHEA:22812]
  (6R)-5,10-methenyltetrahydrofolate + H2O = (6R)-10-formyltetrahydrofolate + H(+) [RHEA:23700]
  Function: Catalyzes the oxidation of 5,10-methylenetetrahydrofolate to 5,10-methenyltetrahydrofolate and then the hydrolysis of 5,10-methenyltetrahydrofolate to 10-formyltetrahydrofolate.
  Evidence for the pathway: by sequence model
